aminomuconate-semialdehyde/2-hydroxymuconate-6-semialdehyde dehydrogenase
KEGG ortholog K10217
Symbol: dmpC, xylG, praB
EC: 1.2.1.32, 1.2.1.85

Reactions catalysed
  2-Hydroxymuconate semialdehyde + NAD+ + H2O <=> 2-Hydroxymuconate + NADH + H+ (R02762)
  2-Aminomuconate semialdehyde + NAD+ + H2O <=> 2-Aminomuconate + H+ + NADH (R03889)
  2-Hydroxy-5-methyl-cis,cis-muconic semialdehyde + NAD+ + H2O <=> 2-Hydroxy-5-methyl-cis,cis-muconate + NADH + H+ (R05353)

Pathways
  Benzoate degradation (map00362)
  Tryptophan metabolism (map00380)
  Xylene degradation (map00622)
  Metabolic pathways (map01100)
  Microbial metabolism in diverse environments (map01120)
  Degradation of aromatic compounds (map01220)

Modules
  Tryptophan metabolism, tryptophan => kynurenine => 2-aminomuconate (M00038)
  Catechol meta-cleavage, catechol => acetyl-CoA / 4-methylcatechol => propanoyl-CoA (M00569)

Functional classification
  Enzymes > 1. Oxidoreductases > 1.2  Acting on the aldehyde or oxo group of donors > 1.2.1  With NAD+ or NADP+ as acceptor > 1.2.1.32  aminomuconate-semialdehyde dehydrogenase
  Enzymes > 1. Oxidoreductases > 1.2  Acting on the aldehyde or oxo group of donors > 1.2.1  With NAD+ or NADP+ as acceptor > 1.2.1.85  2-hydroxymuconate-6-semialdehyde dehydrogenase

Cross-references
  GO: 0047102

References
  Inoue J et al. Overlapping substrate specificities of benzaldehyde dehydrogenase (the xylC gene product) and 2-hydroxymuconic semialdehyde dehydrogenase (the xylG gene product) encoded by TOL plasmid pWW0 of Pseudomonas putida. J Bacteriol 177:1196-201 (1995) PMID:7868591 [EC:1.2.1.85]
  Kasai D et al. Uncovering the protocatechuate 2,3-cleavage pathway genes. J Bacteriol 191:6758-68 (2009) PMID:19717587 [EC:1.2.1.85]
  Takenaka S et al. Complete nucleotide sequence and functional analysis of the genes for 2-aminophenol metabolism from Pseudomonas sp. AP-3. Arch Microbiol 174:265-72 (2000) PMID:11081795 [EC:1.2.1.32]
